Organism: Janthinobacterium sp. (strain Marseille) (Minibacterium massiliensis)

Sub-pathway: O-succinyl-L-homoserine from L-homoserine
Step 1 of 1: Homoserine O-succinyltransferase, gene metXS (mma_0181), UniProt A6SUC4, EC 2.3.1.46
  L-homoserine + succinyl-CoA = O-succinyl-L-homoserine + CoA [RHEA:22008]
  Location: Cytoplasm
  Evidence for the pathway: by sequence model

Pathway: L-methionine biosynthesis via de novo pathway (amino-acid biosynthesis) in Janthinobacterium sp. (strain Marseille) (Minibacterium massiliensis).
